EC 1.13.11.74: 2-aminophenol 1,6-dioxygenase

Reaction catalysed:
- 2-aminophenol + O2 = 2-aminomuconate 6-semialdehyde
Comments:
- The enzyme, is an extradiol-type dioxygenase that utilizes a non-heme ferrous iron to cleave the aromatic ring at the meta position (relative to the hydroxyl substituent).
- The enzyme also has some activity with 2-amino-5-methylphenol and 2-amino-4-methylphenol.
- The enzyme from the bacterium Comamonas testosteroni CNB-1 also has the activity of EC 1.13.11.76.
- Formerly EC 1.13.11.n1.
Class: Oxidoreductases (EC 1.-.-.-) > Acting on single donors with incorporation of molecular oxygen (oxygenases). The oxygen incorporated need not be derived from O2 (EC 1.13.-.-) > With incorporation of two atoms of oxygen (EC 1.13.11.-)
Rhea reactions: 2-aminophenol + O2 = 2-aminomuconate 6-semialdehyde (RHEA:26305)
Cofactors recorded on its proteins: Fe(2+) (2)
Pathways recorded on its proteins:
- Xenobiotic degradation; nitrobenzene degradation (1)
- Xenobiotic degradation; 4-chloronitrobenzene degradation (1)

Swiss-Prot proteins (2 in 2 organisms):
- Comamonas testosteroni (Pseudomonas testosteroni): cnbCb (Q6J1Z6)
- Pseudomonas sp: amnB (O33477)
